One subsystem of iCN718, a genome-scale metabolic model of Acinetobacter baumannii AYE: 1 reaction.

1. Mannitol transport via PEP:Pyr PTS
   D-Mannitol [extracellular space] + Phosphoenolpyruvate [cytosol] → D-Mannitol 1-phosphate [cytosol] + Pyruvate [cytosol]

Subsystem: MNT transport